Possible Homo sapiens genes, matched automatically to the figure's text: ARHGEF12, AKR1B10, CFLAR, STAB2

Caption: aEFE•Fe(II) binds 2OG predominantly in two monodentate conformations, with a small amount of chelate coordination to the metal. The nearby binding of L-Arg leads to a change in orientation of D191 (shown in cyan) as it forms a hydrogen bond with this substrate and the 2OG switches to bidentate coordination. Dioxygen binds to the metallocenter opposite of L-Arg to form the Fe(III)-superoxo species that transforms to a cyclic peroxide-Fe(IV) intermediate. The mechanism diverges at this intermediate, with the predominant pathway invoking a decarboxylative fragmentation to release ethylene with oxalic acid transiently bound to the ferryl species. Subsequent reactivity of this intermediate yields CO2 and bicarbonate or two molecules of CO2 () and the recycled EFE•Fe(II). The second pathway depicts oxidative decarboxylation of 2OG to yield succinate and a ferryl species pointing away from the L-Arg substrate. A ferryl flip repositions the ferryl group to point toward C5 of L-Arg, with F283 (and the repositioned D191) partly hindering this process. Hydrogen atom abstraction, hydroxyl radical rebound, elimination of guanidine from 5-hydroxy L-Arg, and ring formation complete this cycle.
Paper: Structures and Mechanisms of the Non-Heme Fe(II)- and 2-Oxoglutarate-Dependent Ethylene-Forming Enzyme: Substrate Binding Creates a Twist. Salette Martinez, et al. J Am Chem Soc. ;139(34):11980-11988. PMC5599930, S3
Pathway figure: Structures and Mechanisms of the Non-Heme Fe(II)- and 2-Oxoglutarate-Dependent Ethylene-Forming Enzyme: Substrate Binding Creates a Twist
